isopenicillin-N epimerase
KEGG ortholog K04127
Symbol: cefD
EC: 5.1.1.17

[Reactions catalysed]
- Isopenicillin N <=> Penicillin N (R04147)

[Pathways]
- Penicillin and cephalosporin biosynthesis (map00311)
- Metabolic pathways (map01100)
- Biosynthesis of secondary metabolites (map01110)

[Modules]
- Cephamycin C biosynthesis, aminoadipate + cycteine + valine => cephamycin C (M00673)

[Functional classification]
- KEGG Orthology (KO) > Brite Hierarchies > Protein families: metabolism > Polyketide biosynthesis proteins
- Enzymes > 5. Isomerases > 5.1  Racemases and epimerases > 5.1.1  Acting on amino acids and derivatives > 5.1.1.17  isopenicillin-N epimerase
- Polyketide biosynthesis proteins > Nonribosomal peptide tailoring proteins > Others

[Cross-references]
- GO: 0045439

[References]
- Kovacevic S et al. The beta-lactam biosynthesis genes for isopenicillin N epimerase and deacetoxycephalosporin C synthetase are expressed from a single transcript in Streptomyces clavuligerus. J Bacteriol 172:3952-8 (1990) PMID:1694525
